Protein: NF2 (NF2, moesin-ezrin-radixin like (MERLIN) tumor suppressor)
Species: Homo sapiens
Database: PhosphoSitePlus regulatory sites
Protein type: Cytoskeletal; Motility/polarity/chemotaxis; Tumor suppressor
UniProt: P35240

Modified sites with a known effect (13):
- S10 phosphorylation: GAIASRMsFSSLKRK | function: protein degradation; molecular association, regulation; ubiquitination | process: carcinogenesis, induced; cell motility, altered; cytoskeletal reorganization | protein binding: VPRBP (disrupted) | PMID 18071304; 21750658
- K76 sumoylation: KDTVAWLkMDKKVLD | domain FERM_N | function: protein stabilization; molecular association, regulation; intracellular localization | process: carcinogenesis, inhibited; signaling pathway regulation | protein binding: Akt1 (induced) | note: refgulation of PI3K/Akt signaling | PMID 24166499
- K159 ubiquitylation: DYDPSVHkRGFLAQE | domain FERM_M | function: molecular association, regulation; intracellular localization | protein binding: LATS1 (disrupted) | note: K63 kinked | PMID 30918126
- T230 phosphorylation: AIRNKKGtELLLGVD | domain FERM_C | function: protein degradation; phosphorylation | process: carcinogenesis, induced; cell motility, induced; cell growth, induced | note: induces phosphorylation at S518 | PMID 17891137; 21750658
- K269 ubiquitylation: RNISYSDkEFTIKPL | domain FERM_C | function: molecular association, regulation; intracellular localization | protein binding: LATS1 (disrupted) | note: K63 kinked | PMID 30918126
- K274 ubiquitylation: SDKEFTIkPLDKKID | function: molecular association, regulation; intracellular localization | protein binding: LATS1 (disrupted) | note: K63 kinked | PMID 30918126
- S315 phosphorylation: MRRRKADsLEVQQMK | domain FERM_C | function: protein degradation; molecular association, regulation; phosphorylation | process: carcinogenesis, induced; cell motility, induced; cell growth, induced | protein binding: CD44 (disrupted) | note: induces phosphorylation at S518 | PMID 17891137; 21750658
- K364 ubiquitylation: ERRLLQMkEEATMAN | domain ERM_helical | function: molecular association, regulation; intracellular localization | protein binding: LATS1 (disrupted) | note: K63 kinked | PMID 30918126
- K387 ubiquitylation: TADLLAEkAQITEEE | domain ERM_helical | function: molecular association, regulation; intracellular localization | protein binding: LATS1 (disrupted) | note: K63 kinked | PMID 30918126
- K396 ubiquitylation: QITEEEAkLLAQKAA | domain ERM_helical | function: molecular association, regulation; intracellular localization; phosphorylation | process: carcinogenesis, inhibited; cell growth, inhibited; transcription, inhibited; signaling pathway regulation | protein binding: LATS1 (disrupted); LATS1 (induced) | note: induces Hippo pathway, induces LATS1/YAP/TAZ phosphorylation; K63 kinked | PMID 30918126; 33058421
- K439 ubiquitylation: EAEVLALkMAEESER | domain ERM_helical | function: molecular association, regulation; intracellular localization | protein binding: LATS1 (disrupted) | note: K63 kinked | PMID 30918126
- K449 ubiquitylation: EESERRAkEADQLKQ | domain ERM_helical | function: molecular association, regulation; intracellular localization | protein binding: LATS1 (disrupted) | note: K63 kinked | PMID 30918126
- S518 phosphorylation: DTDMKRLsMEIEKEK | domain ERM_C | function: molecular association, regulation; ubiquitination; intracellular localization; protein conformation; activity, inhibited; phosphorylation | process: cell cycle regulation; carcinogenesis, induced; transcription, altered; cell growth, induced; cell motility, altered; cytoskeletal reorganization; cell adhesion, altered; cell growth, altered | protein binding: DDB1 (disrupted); CD44 (disrupted); Merlin (disrupted); AMOT (disrupted); SPTAN1 (induced); LIN28B (disrupted); TUBA4A (disrupted); PIK3R2 (disrupted); VPRBP (induced); 53BP2 (disrupted); Merlin (induced); YAP1 (disrupted); Ezrin (induced); Src (disrupted); MED28 (disrupted); Hrs (disrupted); VPRBP (disrupted); LRP6 (disrupted); LATS1 (induced) | note: cell-cell contact dephosphorylates; phosphorylation of this site increases intramolecular association of the  N-terminal (FERM) domain with the  C-terminal tail- in vitro data; increases phosphorylation of S10; inhibits ubiquitination and LATS1/YAP/TAZ phosphorylation | PMID 11703924; 11782491; 14724586; 14981079; 15378014; 15743831; 16267393; 16652148; 17175165; 17566081; 18071304; 18835652; 20178741; 21750658; 22516197; 25925953; 26997273; 27285107; 33058421; 36809290; 38113333
